Currently available therapies targeting EGFR signaling pathway
Targeted Therapies in Lung Cancer. Lucian R. Chirieac, et al. Surg Pathol Clin. ;3(1):71-82. PMC2912609, F2

Text mining of the figure suggests these Homo sapiens genes: EGF, EGFR, BRAF, PDK1, PTEN, MTOR
